# TACR3
Type: protein
Organism: Homo sapiens
Identifier: P29371
Protein name: Neuromedin-K receptor

Curated causal relations that act on it:
- Neurokinin B (small molecule) up-regulates the activity of TACR3 by chemical activation.
  Evidence (PMID 31160049; Homo sapiens, HEK-293A cell; Ligand-GPCR dataset): Here we systematically quantified ligand-induced interactions between 148 GPCRs and all 11 unique G alpha subunit C-termini. For each receptor, we probed chimeric G alpha subunit activation via a transforming growth factor-alpha (TGF alpha) shedding response in HEK293 cells lacking endogenous Gq/11- and G12/13- signaling.   We defined positive coupling if any member of the subfamily scored LogRAi ≥ -1 and negative coupling if all of the members scored LogRAi < -1 (Figure 3A-B). ROC analysis gives AUC = 0.78 (Figure S4A) when considering high-confidence known coupling data and suggested a threshold of LogRAi ≥ -1.0 for defining true couplings.   The score associated to this interaction has a LogRAi ≥ -1.0.